Pathway figure: Cellular components of the mammalian immune system
Paper: Hippo Pathway in Mammalian Adaptive Immune System. Takayoshi Yamauchi, et al. Cells. 2019 May;8(5):398. PMC6563119, F2
Text mining of the figure suggests these Homo sapiens genes: SPACA9, SPG21, TNFRSF10B, DCLK1, ADGRL1, CLU, AKR1C4, GZMB, POLR3K, TCL1A

Caption: Cellular components of the mammalian immune system. The mammalian immune system consists of two distinct parts, innate and adaptive immunity. Basophils, eosinophils, neutrophils, mast cells, natural killer cells, macrophages, and dendritic cells mediate the innate immunity. They provide the first line of defense against bacteria, viruses, and cancer. The adaptive immune system refers to an antigen-specific defense mechanism that takes several days to develop but provides long-lasting protection. The adaptive immune system includes B cell-mediated humoral immunity and T cell-mediated cellular immunity, both of which are directed towards the specific antigens. Macrophages and dendritic cells are unique subsets that have both innate and adaptive immune cell traits. As professional antigen-presenting cells, macrophages and dendritic cells are critical in the induction of adaptive immunity by presenting the antigens to antigen-specific T and B lymphocytes.
